Lix1l, Dchs1, Septin9 mouse PMID:35200715
GO-CAM causal activity model. Organism: Mus musculus.

Activities in causal order:
1. activity of Lix1l [genetic interaction: PMID 35200715]
   is causally upstream of or within mitral valve development [genetic interaction: PMID 35200715]
2. activity of Lix1l [mutant phenotype: PMID 35200715]
   is causally upstream of or within step 3 (gene expression) [mutant phenotype: PMID 35200715]
3. gene expression
   occurs in: mitral valve [PMID 35200715]
4. activity of Dchs1 [mutant phenotype: PMID 35200715]
   is causally upstream of or within step 5 (gene expression) [mutant phenotype: PMID 35200715]
5. gene expression
   occurs in: mitral valve [PMID 35200715]
6. activity of Lix1l [direct assay: PMID 35200715]
   occurs in: mitral valve [PMID 35200715]
7. activity of Dchs1 [direct assay: PMID 35200715]
   occurs in: mitral valve [PMID 35200715]
8. activity of Septin9 [direct assay: PMID 35200715]
   occurs in: mitral valve [PMID 35200715]
9. activity of Dchs1 [genetic interaction: PMID 35200715]
   is causally upstream of or within mitral valve development [genetic interaction: PMID 35200715]
10. activity of Dchs1 [mutant phenotype: PMID 35200715]
   is causally upstream of or within septin cytoskeleton organization [mutant phenotype: PMID 35200715]
11. activity of Septin9 [mutant phenotype: PMID 35200715]
   is causally upstream of or within septin cytoskeleton organization [mutant phenotype: PMID 35200715]
12. activity of Lix1l [mutant phenotype: PMID 35200715]
   is causally upstream of or within actin cytoskeleton organization [mutant phenotype: PMID 35200715]
13. activity of Septin9 [mutant phenotype: PMID 35200715]
   is causally upstream of or within actin cytoskeleton organization [mutant phenotype: PMID 35200715]

Gene products: Dchs1, Lix1l, Septin9